3'-CMP (cpd03454) in ModelSEED biochemistry

formula C9H12N3O8P, charge -2, mass 322.0; SMILES Nc1ccn([C@@H]2O[C@H](CO)[C@@H](OP(=O)([O-])[O-])[C@H]2O)c(=O)n1; InChIKey UOOOPKANIPLQPU-XVFCMESISA-L

Synonyms: 3'-O-phosphonatocytidine; 3'-cytidylate; 3'-cytidylic acid; Cytidine 3'-phosphate; cytidine 3'-phosphate; cytidine 3'-phosphate (2-); cytidine-3'-monophosphate

KEGG C05822; MetaCyc CPD-3711; ChEBI 60875; BiGG 3cmp

Formed in:
- H2O + 2',3'-Cyclic CMP => H+ + 3'-CMP (rxn02762, EC 3.1.4.16)
- H+ [outside] + 3'-CMP [outside] <=> H+ [inside] + 3'-CMP [inside] (rxn05477)
- 3'-CMP [inside] <=> 3'-CMP [outside] (rxn07974)
Consumed in:
- H2O + 3'-CMP => Phosphate + Cytidine (rxn01704, EC 3.1.3.6)